GSF2 (SGD:S000004511)
Organism: Saccharomyces cerevisiae S288C
Type: Gene Ontology causal activity model

Annotated activities:
- GSF2 acts in protein localization to cell surface [PMID 10377429]
- GSF2 has no recorded molecular function [GO_REF:0000015]
- GSF2 acts in protein folding [PMID 15623581]
Other statements:
- GSF2 (located in cytoplasm) [PMID 11914276]
- GSF2 (located in endoplasmic reticulum membrane) [PMID 10377429]
- GSF2 (located in endoplasmic reticulum) [PMID 26928762]
- GSF2 (located in mitochondrial outer membrane) [PMID 16407407]